Protein: win1
Species: Schizosaccharomyces pombe
Database: Gene Ontology annotations (PomBase)
Regulator gene: SPAC1006.09, MAP kinase kinase kinase Win1

Targets (1):
- wis1 (SPBC409.07c), mitogen-activated protein kinase kinase Wis1: target of MAP kinase kinase kinase activity, direct assay, during or as part of cellular hyperosmotic salinity response, stress-activated MAPK cascade, PMID 9693384
